Relations of Homo sapiens L-argininium(1+) in HumanCyc, through Pathway Commons
The pairs below are inferred automatically from reactions and complexes. Any citations are for those, not for the pair itself.

L-argininium(1+) is produced from N(omega)-(ADP-D-ribosyl)-L-arginine.
L-argininium(1+) is used to produce 5-guanidino-2-oxopentanoic acid zwitterion; N(5)-[(hydroxyamino)(imino)methyl]-L-ornithinium(1+); ammonium; hydrogen peroxide.